Glycoprotein (part 2 of 2)
Organism: Homo sapiens
Source: UniProt keyword, keyword

Members (4718):
MMP23B, MMP25, MMP26, MMP27, MMP28, MMP8, MMP9, MMRN1, MMRN2, MOG, MOGAT1, MOGAT3, MOGS, MOSMO, MOXD1, MOXD2P, MPEG1, MPIG6B, MPL, MPO, MPZ, MPZL1, MPZL2, MPZL3, MR1, MRAP2, MRC1, MRC2, MRGPRD, MRGPRF, MRGPRX1, MRGPRX4, MROH7, MRTFB, MSLN, MSLNL, MSR1, MST1, MST1R, MSTN, MTMR14, MTNR1A, MTNR1B, MUC1, MUC12, MUC13, MUC15, MUC16, MUC17, MUC2
MUC20, MUC21, MUC3A, MUC3B, MUC4, MUC5AC, MUC5B, MUC6, MUC7, MUCL1, MUCL3, MUSK, MXRA5, MXRA8, MYC, MYOC, MYORG, MYRF, NAAA, NAALAD2, NAALADL1, NAALADL2, NAGA, NAGLU, NAGPA, NALCN, NALF1, NALF2, NAPSA, NAXD, NCAM1, NCAM2, NCAN, NCEH1, NCLN, NCMAP, NCR1, NCR2, NCR3, NCR3LG1, NCSTN, NDNF, NDST1, NDST2, NDST3, NDST4, NECTIN1, NECTIN2, NECTIN3, NECTIN4
NEFL, NEFM, NEGR1, NELL1, NELL2, NEMP1, NEO1, NETO1, NETO2, NEU1, NFAM1, NFASC, NFE2L1, NFE2L2, NGF, NGFR, NGRN, NHLRC3, NID1, NID2, NINJ1, NIPAL1, NIPAL2, NIPAL3, NIPAL4, NKAIN1, NLGN1, NLGN2, NLGN3, NLGN4X, NLGN4Y, NMBR, NMUR1, NMUR2, NOD2, NODAL, NOG, NOMO1, NOMO2, NOMO3, NOTCH1, NOTCH2, NOTCH2NLA, NOTCH2NLB, NOTCH2NLC, NOTCH3, NOTCH4, NOTUM, NOX1, NOX3
NOX4, NPBWR1, NPBWR2, NPC1, NPC1L1, NPC2, NPFFR1, NPFFR2, NPHS1, NPHS2, NPIPB15, NPIPB7, NPPB, NPR1, NPR2, NPR3, NPSR1, NPTN, NPTX1, NPTX2, NPTXR, NPW, NPY1R, NPY2R, NPY4R, NPY4R2, NPY5R, NPY6R, NRAS, NRCAM, NRG1, NRG2, NRG3, NRG4, NRN1, NRN1L, NRP1, NRP2, NRROS, NRXN1, NRXN2, NRXN3, NT5E, NTF3, NTF4, NTM, NTN1, NTN3, NTN4, NTN5
NTNG1, NTNG2, NTRK1, NTRK2, NTRK3, NTSR1, NUCB1, NUMA1, NUP153, NUP155, NUP210, NUP210L, NUP214, NUP42, NUP54, NUP58, NUP62, NUS1, NXPE1, NXPE3, NXPE4, NXPH1, NXPH2, NXPH3, NXPH4, NYX, OAS2, OC90, OCA2, ODAM, OGFOD3, OGN, OGT, OIT3, OLFM1, OLFM2, OLFM3, OLFM4, OLFML1, OLFML2A, OLFML2B, OLFML3, OLR1, OMD, OMG, OOSP3, OOSP4A, OPALIN, OPCML, OPN1LW
OPN1MW, OPN1MW2, OPN1MW3, OPN1SW, OPN3, OPN5, OPRD1, OPRK1, OPRL1, OPRM1, OPRPN, OPTC, OR10A3, OR10A4, OR10A5, OR10A6, OR10A7, OR10AC1, OR10AD1, OR10AG1, OR10C1, OR10D4P, OR10G2, OR10G3, OR10G4, OR10G6, OR10G7, OR10G8, OR10H1, OR10H2, OR10H4, OR10H5, OR10J1, OR10J3, OR10J5, OR10J6P, OR10K1, OR10K2, OR10P1, OR10Q1, OR10R2, OR10S1, OR10T2, OR10V1, OR10X1, OR10Z1, OR11A1, OR11G2, OR11H1, OR11H12
OR11H2, OR11H4, OR11H6, OR11H7, OR11L1, OR12D1, OR12D2, OR12D3, OR13A1, OR13C2, OR13C3, OR13C4, OR13C5, OR13C6P, OR13C8, OR13C9, OR13D1, OR13F1, OR13G1, OR13H1, OR13J1, OR14A16, OR14A2, OR14C36, OR14I1, OR14J1, OR14K1, OR1A1, OR1A2, OR1B1, OR1D2, OR1D4, OR1D5, OR1E1, OR1E2, OR1E3, OR1F1, OR1F12P, OR1G1, OR1J1, OR1J2, OR1J4, OR1K1, OR1L1, OR1L3, OR1L4, OR1L6, OR1L8, OR1M1, OR1N1
OR1N2, OR1P1, OR1Q1, OR1S1, OR1S2, OR2A1, OR2A12, OR2A14, OR2A2, OR2A25, OR2A4, OR2A5, OR2A7, OR2AE1, OR2AG1, OR2AG2, OR2AJ1, OR2AK2, OR2AP1, OR2AT4, OR2B11, OR2B2, OR2B3, OR2B6, OR2B8, OR2C1, OR2C3, OR2D2, OR2D3, OR2F1, OR2F2, OR2G2, OR2G3, OR2G6, OR2H1, OR2H2, OR2J1, OR2J2, OR2J3, OR2K2, OR2L13, OR2L2, OR2L3, OR2L5, OR2L8, OR2M2, OR2M3, OR2M4, OR2M5, OR2M7
OR2S2, OR2T1, OR2T10, OR2T11, OR2T12, OR2T2, OR2T27, OR2T29, OR2T3, OR2T33, OR2T34, OR2T35, OR2T4, OR2T5, OR2T6, OR2T8, OR2V1, OR2V2, OR2W1, OR2W3, OR2W5P, OR2Y1, OR2Z1, OR3A1, OR3A2, OR3A3, OR3A4P, OR4A15, OR4A16, OR4A47, OR4A4P, OR4A5, OR4A8, OR4B1, OR4C11, OR4C12, OR4C13, OR4C15, OR4C16, OR4C3, OR4C45, OR4C46, OR4C5, OR4C6, OR4D1, OR4D10, OR4D11, OR4D2, OR4D5, OR4D6
OR4D9, OR4E1, OR4E2, OR4F15, OR4F21, OR4F3, OR4F6, OR4K1, OR4K13, OR4K14, OR4K15, OR4K17, OR4K2, OR4K3, OR4K5, OR4L1, OR4M1, OR4M2, OR4N2, OR4N4, OR4N5, OR4P4, OR4Q2, OR4Q3, OR4S1, OR4S2, OR4X1, OR51A2, OR51A4, OR51A7, OR51B2, OR51B4, OR51B6, OR51E1, OR51E2, OR51F2, OR51G1, OR51G2, OR51H1, OR51I2, OR51J1, OR51L1, OR51M1, OR51Q1, OR51S1, OR51T1, OR51V1, OR52A1, OR52A4P, OR52A5
OR52B2, OR52B4, OR52B6, OR52D1, OR52E1, OR52E2, OR52E4, OR52E5, OR52E6, OR52E8, OR52H1, OR52I1, OR52I2, OR52J3, OR52K1, OR52K2, OR52L1, OR52L2P, OR52N1, OR52N2, OR52N4, OR52P1, OR52R1, OR52W1, OR56A1, OR56A3, OR56A4, OR56A5, OR56B1, OR56B2, OR5A1, OR5A2, OR5AC2, OR5AK2, OR5AK3P, OR5AL1, OR5AN1, OR5AP2, OR5AR1, OR5AS1, OR5AU1, OR5B12, OR5B17, OR5B2, OR5B21, OR5B3, OR5C1, OR5D13, OR5D14, OR5D16
OR5D18, OR5F1, OR5G3, OR5H1, OR5H14, OR5H15, OR5H2, OR5H6, OR5I1, OR5J2, OR5K1, OR5K2, OR5K3, OR5K4, OR5L1, OR5L2, OR5M1, OR5M10, OR5M11, OR5M3, OR5M8, OR5M9, OR5P2, OR5P3, OR5T1, OR5T2, OR5T3, OR5V1, OR5W2, OR6A2, OR6B1, OR6B2, OR6B3, OR6C1, OR6C2, OR6C3, OR6C4, OR6C6, OR6C65, OR6C70, OR6C74, OR6C75, OR6C76, OR6F1, OR6J1, OR6K2, OR6K3, OR6K6, OR6M1, OR6N1
OR6N2, OR6P1, OR6Q1, OR6S1, OR6T1, OR6V1, OR6X1, OR6Y1, OR7A10, OR7A17, OR7A2P, OR7A5, OR7C1, OR7C2, OR7D2, OR7D4, OR7E24, OR7G1, OR7G2, OR7G3, OR8A1, OR8B12, OR8B2, OR8B3, OR8B4, OR8B8, OR8D1, OR8D2, OR8D4, OR8G1, OR8G2P, OR8G3, OR8G5, OR8H1, OR8H2, OR8H3, OR8I2, OR8J1, OR8J2, OR8J3, OR8K1, OR8K3, OR8K5, OR8S1, OR8U1, OR8U3, OR8U8, OR8U9, OR9A1P, OR9A2
OR9A4, OR9G1, OR9G4, OR9G9, OR9I1, OR9K2, OR9Q1, OR9Q2, ORAI1, ORM1, ORM2, OS9, OSCAR, OSM, OSMR, OSTM1, OTOA, OTOG, OTOGL, OTOL1, OVCH1, OVCH2, OVGP1, OVOS1, OXER1, OXGR1, OXTR, P02728, P02729, P0DOX2, P0DOX3, P0DOX4, P0DOX5, P0DOX6, P2RX1, P2RX2, P2RX3, P2RX4, P2RX5, P2RX6, P2RX7, P2RY1, P2RY10, P2RY11, P2RY12, P2RY13, P2RY14, P2RY2, P2RY6, P2RY8
P3H1, P3H2, P3H3, P3H4, P4HA1, P4HA2, P4HA3, P4HTM, PACC1, PAEP, PALM2AKAP2, PAM, PAMR1, PANX1, PANX2, PANX3, PAPPA, PAPPA2, PARM1, PAX5, PCDH1, PCDH10, PCDH11X, PCDH11Y, PCDH12, PCDH15, PCDH17, PCDH18, PCDH19, PCDH20, PCDH7, PCDH8, PCDH9, PCDHA1, PCDHA10, PCDHA11, PCDHA12, PCDHA13, PCDHA2, PCDHA3, PCDHA4, PCDHA5, PCDHA6, PCDHA7, PCDHA8, PCDHA9, PCDHAC1, PCDHAC2, PCDHB1, PCDHB10
PCDHB11, PCDHB12, PCDHB13, PCDHB14, PCDHB15, PCDHB16, PCDHB18P, PCDHB2, PCDHB3, PCDHB4, PCDHB5, PCDHB6, PCDHB7, PCDHB8, PCDHB9, PCDHGA1, PCDHGA10, PCDHGA11, PCDHGA12, PCDHGA2, PCDHGA3, PCDHGA4, PCDHGA5, PCDHGA6, PCDHGA7, PCDHGA8, PCDHGA9, PCDHGB1, PCDHGB2, PCDHGB3, PCDHGB4, PCDHGB5, PCDHGB6, PCDHGB7, PCDHGC3, PCDHGC4, PCDHGC5, PCNX1, PCNX2, PCNX3, PCNX4, PCOLCE, PCOLCE2, PCSK1, PCSK1N, PCSK2, PCSK4, PCSK5, PCSK6, PCSK7
PCSK9, PCYOX1, PCYOX1L, PDCD1, PDCD1LG2, PDGFA, PDGFB, PDGFC, PDGFD, PDGFRA, PDGFRB, PDGFRL, PDIA2, PDILT, PDPN, PEAR1, PEBP4, PECAM1, PF4V1, PFKL, PFKM, PFKP, PGAP1, PGAP3, PGAP4, PGAP6, PGF, PGLYRP1, PGLYRP2, PGLYRP3, PGLYRP4, PGRMC1, PGRMC2, PHEX, PHTF1, PHTF2, PHYHIP, PHYHIPL, PI15, PI16, PIANP, PIEZO1, PIEZO2, PIGA, PIGB, PIGG, PIGN, PIGO, PIGR, PIGS
PIGT, PIGW, PIGX, PIK3IP1, PILRA, PILRB, PIP, PKD1, PKD1L1, PKD1L2, PKD1L3, PKD2, PKD2L1, PKD2L2, PKDCC, PKDREJ, PKHD1, PKHD1L1, PLA1A, PLA2G10, PLA2G15, PLA2G2D, PLA2G2F, PLA2G3, PLA2G7, PLA2R1, PLAT, PLAU, PLAUR, PLB1, PLBD1, PLBD2, PLCD1, PLD3, PLD4, PLD5, PLEKHG7, PLET1, PLG, PLOD1, PLOD2, PLOD3, PLP2, PLPP1, PLPP2, PLPP3, PLPPR1, PLPPR2, PLPPR3, PLPPR4
PLTP, PLVAP, PLXDC1, PLXDC2, PLXNA1, PLXNA2, PLXNA3, PLXNA4, PLXNB1, PLXNB2, PLXNB3, PLXNC1, PLXND1, PM20D1, PMEL, PMP22, PNLIP, PNLIPRP2, PNLIPRP3, PNPLA2, PNPLA3, PNPLA6, PNPLA8, PODN, PODNL1, PODXL, PODXL2, POFUT1, POFUT2, POGLUT1, POGLUT2, POGLUT3, POMC, POMGNT2, POMK, POMT1, POMT2, PON1, PON2, PON3, POPDC1, POPDC2, POPDC3, POSTN, PPARG, PPIA, PPIAL4H, PPIB, PPT1, PPT2
PRADC1, PRB1, PRB2, PRB3, PRB4, PRCP, PRELP, PRF1, PRG2, PRG4, PRH2, PRIMA1, PRKAA1, PRKAG1, PRKAG2, PRKAG3, PRKCSH, PRL, PRLHR, PRLR, PRND, PRNP, PRNT, PROC, PROCR, PROKR1, PROKR2, PROM1, PROM2, PROS1, PROZ, PRPH2, PRRT3, PRSS12, PRSS16, PRSS21, PRSS22, PRSS23, PRSS27, PRSS29P, PRSS35, PRSS36, PRSS38, PRSS41, PRSS42P, PRSS45P, PRSS47P, PRSS48, PRSS50, PRSS51
PRSS54, PRSS55, PRSS56, PRSS57, PRSS58, PRSS8, PRTG, PRTN3, PSAP, PSAPL1, PSCA, PSG1, PSG11, PSG2, PSG3, PSG4, PSG5, PSG6, PSG7, PSG8, PSG9, PSMA1, PSMA5, PSMA6, PSMA7, PSMB1, PTAFR, PTCH1, PTCH2, PTCHD1, PTCHD3, PTCHD4, PTCRA, PTDSS2, PTGDR, PTGDR2, PTGDS, PTGER1, PTGER2, PTGER3, PTGER4, PTGFR, PTGFRN, PTGIR, PTGS1, PTGS2, PTH1R, PTH2R, PTK7, PTPRA
PTPRB, PTPRC, PTPRD, PTPRE, PTPRF, PTPRG, PTPRH, PTPRJ, PTPRK, PTPRM, PTPRN, PTPRN2, PTPRO, PTPRQ, PTPRR, PTPRS, PTPRT, PTPRU, PTPRZ1, PTTG1IP, PTX3, PTX4, PVR, PXDN, PXDNL, PXMP4, PXYLP1, PZP, Q6UXU0, Q6UY13, Q71RG6, Q8N9W7, Q9N2J8, Q9N2K0, QPCT, QRFPR, QSOX1, QSOX2, R3HDML, RAB11A, RAB11B, RAB1A, RAB1B, RAB1C, RAB5A, RAB5B, RAB5C, RABL6, RAC1, RAC2
RAC3, RAET1E, RAET1G, RAET1L, RALA, RAMP2, RAMP3, RAP2A, RARRES1, RBL2, RBMX, RBP3, RCN1, RCN3, RDH5, RECK, REG1A, REG1B, REG4, RELL1, RELN, RELT, REN, RET, RFNG, RGMA, RGMB, RGR, RGS17, RGS20, RHAG, RHBDF1, RHBG, RHCG, RHO, RHOA, RHOB, RHOC, RHOG, RIPK1, RNASE1, RNASE10, RNASE11, RNASE13, RNASE2, RNASE3, RNASE6, RNASE7, RNASE9, RNASET2
RNF128, RNF13, RNF130, RNF148, RNF149, RNF150, RNF167, RNF215, RNF43, ROBO1, ROBO2, ROBO3, ROBO4, ROR1, ROR2, ROS1, RPN1, RPN2, RPRM, RPTOR, RRH, RSPO1, RSPO2, RSPO3, RSPO4, RSPRY1, RTN4R, RTN4RL1, RTN4RL2, RXFP1, RXFP2, RXFP3, RXFP4, RYK, S1PR1, S1PR2, S1PR3, S1PR4, S1PR5, SAA4, SBSPON, SCAP, SCARA3, SCARA5, SCARB1, SCARB2, SCARF1, SCARF2, SCART1, SCG2
SCG3, SCGB2A1, SCGB2A2, SCN10A, SCN11A, SCN1A, SCN1B, SCN2A, SCN2B, SCN3A, SCN3B, SCN4A, SCN4B, SCN5A, SCN7A, SCN8A, SCN9A, SCNN1A, SCNN1B, SCNN1D, SCNN1G, SCPEP1, SCRG1, SCTR, SCUBE1, SCUBE2, SCUBE3, SDC1, SDC2, SDC3, SDC4, SDF4, SDK1, SDK2, SECTM1, SEL1L, SEL1L2, SEL1L3, SELE, SELENON, SELENOP, SELL, SELP, SELPLG, SEMA3A, SEMA3B, SEMA3C, SEMA3D, SEMA3E, SEMA3F
SEMA3G, SEMA4A, SEMA4B, SEMA4C, SEMA4D, SEMA4F, SEMA4G, SEMA5A, SEMA5B, SEMA6A, SEMA6B, SEMA6C, SEMA6D, SEMA7A, SEMG2, SERINC1, SERINC3, SERINC5, SERPINA1, SERPINA10, SERPINA11, SERPINA12, SERPINA13P, SERPINA2, SERPINA3, SERPINA4, SERPINA5, SERPINA6, SERPINA7, SERPINA9, SERPINB2, SERPINB5, SERPINC1, SERPIND1, SERPINE1, SERPINE2, SERPINE3, SERPINF1, SERPINF2, SERPING1, SERPINH1, SERPINI1, SERPINI2, SERTM2, SEZ6, SEZ6L, SEZ6L2, SFRP1, SFRP4, SFTA2
SFTPA1, SFTPA2, SFTPB, SFTPD, SGCA, SGCB, SGCD, SGCE, SGCG, SGCZ, SGSH, SH3BGRL3, SHANK2, SHBG, SHH, SHISA6, SHISA7, SHISA8, SHISA9, SHISAL1, SI, SIAE, SIDT1, SIDT2, SIGIRR, SIGLEC1, SIGLEC10, SIGLEC11, SIGLEC12, SIGLEC14, SIGLEC15, SIGLEC16, SIGLEC5, SIGLEC6, SIGLEC7, SIGLEC8, SIGLEC9, SIL1, SIRPA, SIRPB1, SIRPB2, SIRPD, SIRPG, SIT1, SLAMF1, SLAMF6, SLAMF7, SLAMF8, SLAMF9, SLC10A1
SLC10A2, SLC10A4, SLC10A5, SLC10A6, SLC11A1, SLC11A2, SLC12A1, SLC12A2, SLC12A3, SLC12A4, SLC12A5, SLC12A6, SLC12A7, SLC12A8, SLC12A9, SLC13A1, SLC13A3, SLC13A5, SLC14A1, SLC14A2, SLC15A1, SLC15A2, SLC15A3, SLC17A1, SLC17A2, SLC17A3, SLC17A4, SLC17A5, SLC17A6, SLC17A8, SLC18A1, SLC18A2, SLC18A3, SLC19A1, SLC19A2, SLC19A3, SLC1A1, SLC1A2, SLC1A3, SLC1A4, SLC1A5, SLC1A6, SLC1A7, SLC20A2, SLC22A1, SLC22A10, SLC22A11, SLC22A12, SLC22A13, SLC22A14
SLC22A15, SLC22A16, SLC22A17, SLC22A2, SLC22A20P, SLC22A23, SLC22A25, SLC22A3, SLC22A4, SLC22A5, SLC22A6, SLC22A7, SLC22A8, SLC22A9, SLC23A1, SLC23A2, SLC24A1, SLC24A2, SLC24A3, SLC24A4, SLC26A1, SLC26A2, SLC26A3, SLC26A5, SLC26A6, SLC26A8, SLC28A1, SLC29A1, SLC29A2, SLC29A3, SLC29A4, SLC2A1, SLC2A10, SLC2A11, SLC2A12, SLC2A13, SLC2A14, SLC2A2, SLC2A3, SLC2A4, SLC2A5, SLC2A6, SLC2A7, SLC2A8, SLC2A9, SLC30A1, SLC31A1, SLC33A1, SLC34A1, SLC34A2
SLC34A3, SLC35A5, SLC35B3, SLC35C2, SLC35F6, SLC36A1, SLC36A4, SLC37A1, SLC37A2, SLC37A3, SLC38A1, SLC38A11, SLC38A2, SLC38A3, SLC38A4, SLC38A5, SLC38A6, SLC38A9, SLC39A10, SLC39A14, SLC39A4, SLC39A5, SLC39A6, SLC39A8, SLC39A9, SLC3A1, SLC3A2, SLC40A1, SLC43A1, SLC43A2, SLC43A3, SLC44A2, SLC44A3, SLC44A4, SLC44A5, SLC45A2, SLC46A1, SLC46A2, SLC46A3, SLC49A4, SLC4A1, SLC4A10, SLC4A11, SLC4A2, SLC4A4, SLC4A7, SLC4A8, SLC4A9, SLC52A1, SLC52A3
SLC5A1, SLC5A10, SLC5A12, SLC5A2, SLC5A3, SLC5A4, SLC5A5, SLC5A6, SLC5A7, SLC5A8, SLC5A9, SLC66A1, SLC6A1, SLC6A11, SLC6A12, SLC6A13, SLC6A14, SLC6A15, SLC6A16, SLC6A17, SLC6A18, SLC6A19, SLC6A2, SLC6A20, SLC6A3, SLC6A4, SLC6A5, SLC6A6, SLC6A7, SLC6A8, SLC7A1, SLC7A11, SLC7A14, SLC7A2, SLC7A3, SLC7A4, SLC7A7, SLC8A1, SLC8A2, SLC8A3, SLC8B1, SLC9A1, SLC9A2, SLC9A3, SLC9A4, SLC9A5, SLC9A6, SLC9A7, SLC9A9, SLC9C2
SLCO1A2, SLCO1B1, SLCO1B3, SLCO1B3-SLCO1B7, SLCO1C1, SLCO2A1, SLCO2B1, SLCO3A1, SLCO4A1, SLCO5A1, SLCO6A1, SLIT1, SLIT2, SLIT3, SLITRK1, SLITRK2, SLITRK3, SLITRK4, SLITRK5, SMAGP, SMIM29, SMIM31, SMIM33, SMO, SMOC1, SMOC2, SMPD1, SMPDL3A, SMPDL3B, SNAI1, SNAP91, SNED1, SOD3, SORBS1, SORCS1, SORCS2, SORCS3, SORL1, SORT1, SOST, SOSTDC1, SP1, SPACA1, SPACA4, SPACA6, SPACA7, SPAG11A, SPAG11B, SPAM1, SPARC
SPARCL1, SPATA31E1, SPATA6, SPCS3, SPESP1, SPINK13, SPINK14, SPINK8, SPINT1, SPINT2, SPN, SPOCK1, SPOCK2, SPOCK3, SPON1, SPON2, SPP1, SPPL2A, SPPL2B, SPPL2C, SPRING1, SPRN, SPTBN1, SRF, SRGN, SRL, SRPX, SRPX2, SSBP3-AS1, SSC5D, SSPOP, SSR1, SSR2, SSTR1, SSTR2, SSTR3, SSTR4, SSTR5, ST14, ST3GAL1, ST3GAL2, ST3GAL3, ST3GAL4, ST3GAL5, ST3GAL6, ST6GAL1, ST6GAL2, ST6GALNAC1, ST6GALNAC2, ST6GALNAC3
ST6GALNAC4, ST6GALNAC5, ST6GALNAC6, ST7, ST8SIA1, ST8SIA2, ST8SIA3, ST8SIA4, ST8SIA5, ST8SIA6, STAB1, STAB2, STC1, STC2, STEAP3, STEAP4, STIM1, STIM2, STRA6, STRC, STRCP1, STS, STT3A, STT3B, SUCNR1, SUCO, SULF1, SULF2, SUMF1, SUMF2, SUN2, SUN5, SUSD1, SUSD2, SUSD3, SUSD4, SV2A, SV2B, SV2C, SVEP1, SYN1, SYNPO, SYNPR, SYP, SYPL1, SYPL2, SYT1, SYT2, TAAR1, TAAR2
TAAR3P, TAAR5, TAAR6, TAAR8, TAAR9, TAB1, TACR1, TACR2, TACR3, TACSTD2, TAFA5, TANC2, TAPBP, TARM1, TAS1R1, TAS1R2, TAS1R3, TAS2R1, TAS2R10, TAS2R13, TAS2R14, TAS2R16, TAS2R19, TAS2R20, TAS2R3, TAS2R30, TAS2R31, TAS2R33, TAS2R36, TAS2R38, TAS2R39, TAS2R4, TAS2R40, TAS2R41, TAS2R42, TAS2R43, TAS2R45, TAS2R46, TAS2R5, TAS2R50, TAS2R60, TAS2R7, TAS2R8, TAS2R9, TBCB, TBXA2R, TCN1, TCTA, TCTN1, TCTN2
TCTN3, TECTA, TECTB, TEK, TEKT3, TENM1, TENM2, TENM3, TENM4, TET1, TET2, TEX101, TEX2, TF, TFPI, TFPI2, TFR2, TFRC, TG, TGFA, TGFB1, TGFB2, TGFB3, TGFBR1, TGFBR2, TGFBR3, TGOLN2, THBD, THBS1, THBS2, THBS3, THBS4, THPO, THSD1, THSD7A, THSD7B, THY1, TIE1, TIGIT, TIMD4, TIMP1, TINAG, TINAGL1, TLL1, TLL2, TLR1, TLR10, TLR2, TLR3, TLR4
TLR5, TLR6, TLR7, TLR8, TLR9, TM2D1, TM2D2, TM2D3, TM4SF1, TM4SF19, TM4SF4, TM4SF5, TM7SF3, TM9SF1, TM9SF3, TMC3, TMC4, TMC6, TMC7, TMC8, TMCO3, TMDD1, TMED10, TMED4, TMED6, TMED7, TMED9, TMEFF2, TMEM104, TMEM106B, TMEM106C, TMEM107, TMEM108, TMEM114, TMEM117, TMEM119, TMEM123, TMEM130, TMEM131, TMEM131L, TMEM132A, TMEM132B, TMEM132C, TMEM132D, TMEM132E, TMEM138, TMEM140, TMEM145, TMEM150A, TMEM150B
TMEM156, TMEM158, TMEM161A, TMEM161B, TMEM167A, TMEM168, TMEM17, TMEM170A, TMEM170B, TMEM178A, TMEM178B, TMEM179, TMEM182, TMEM200A, TMEM200B, TMEM204, TMEM209, TMEM214, TMEM217, TMEM219, TMEM231, TMEM235, TMEM236, TMEM245, TMEM25, TMEM259, TMEM26, TMEM260, TMEM263, TMEM30A, TMEM30B, TMEM30CP, TMEM39A, TMEM39B, TMEM41A, TMEM59, TMEM59L, TMEM62, TMEM63A, TMEM63B, TMEM67, TMEM68, TMEM81, TMEM87A, TMEM87B, TMEM8B, TMEM9, TMEM94, TMEM9B, TMIGD1
TMIGD2, TMIGD3, TMPRSS11A, TMPRSS11B, TMPRSS11D, TMPRSS11E, TMPRSS12, TMPRSS13, TMPRSS15, TMPRSS2, TMPRSS3, TMPRSS4, TMPRSS5, TMPRSS6, TMPRSS7, TMPRSS9, TMTC1, TMTC3, TMTC4, TMX3, TNC, TNF, TNFAIP6, TNFRSF10A, TNFRSF10B, TNFRSF10C, TNFRSF10D, TNFRSF11A, TNFRSF11B, TNFRSF13B, TNFRSF14, TNFRSF18, TNFRSF19, TNFRSF1A, TNFRSF1B, TNFRSF21, TNFRSF25, TNFRSF4, TNFRSF6B, TNFRSF8, TNFRSF9, TNFSF11, TNFSF12, TNFSF13, TNFSF13B, TNFSF14, TNFSF15, TNFSF18, TNFSF4, TNFSF8
TNMD, TNN, TNR, TNS1, TNXB, TOR1A, TOR1AIP1, TOR1AIP2, TOR1B, TOR2A, TOR3A, TP53, TPBG, TPBGL, TPCN1, TPCN2, TPO, TPP1, TPPP, TPRA1, TPSAB1, TPSB2, TPSD1, TPSG1, TPST1, TPST2, TRA, TRABD2A, TRABD2B, TRAC, TRADD, TRAK1, TRAK2, TRAM1, TRAM2, TRAV1-1, TRAV1-2, TRAV10, TRAV12-1, TRAV12-2, TRAV12-3, TRAV13-1, TRAV13-2, TRAV14DV4, TRAV16, TRAV17, TRAV18, TRAV19, TRAV2, TRAV20
TRAV21, TRAV22, TRAV23DV6, TRAV24, TRAV25, TRAV26-1, TRAV26-2, TRAV27, TRAV29DV5, TRAV3, TRAV30, TRAV34, TRAV35, TRAV36DV7, TRAV38-1, TRAV38-2DV8, TRAV39, TRAV4, TRAV40, TRAV41, TRAV5, TRAV6, TRAV7, TRAV8-1, TRAV8-2, TRAV8-3, TRAV8-4, TRAV8-6, TRAV9-1, TRAV9-2, TRB, TRBC1, TRBC2, TRBV12-3, TRBV12-4, TRBV13, TRBV17, TRBV19, TRBV2, TRBV24-1, TRBV25-1, TRBV27, TRBV28, TRBV29-1, TRBV3-1, TRBV30, TRBV4-1, TRBV4-2, TRBV4-3, TRBV5-1
TRBV5-3, TRBV5-4, TRBV5-5, TRBV5-6, TRBV5-7, TRBV5-8, TRBV6-1, TRBV6-2, TRBV6-3, TRBV6-5, TRBV6-6, TRBV6-7, TRBV6-8, TRBV6-9, TRBV7-9, TRBV9, TRDC, TRDN, TREH, TREM1, TREM2, TREML2, TREML4, TRGC1, TRGC2, TRGV1, TRGV11, TRGV3, TRGV4, TRGV5, TRHDE, TRHR, TRIL, TRPA1, TRPC3, TRPC5, TRPC6, TRPC7, TRPM1, TRPM4, TRPM8, TRPV1, TRPV2, TRPV5, TRPV6, TSHB, TSHR, TSKU, TSLP, TSPAN1
TSPAN10, TSPAN11, TSPAN13, TSPAN14, TSPAN15, TSPAN17, TSPAN18, TSPAN19, TSPAN2, TSPAN3, TSPAN31, TSPAN33, TSPAN4, TSPAN5, TSPAN6, TSPAN7, TSPAN8, TSPAN9, TSPEAR, TST, TTR, TTYH1, TTYH2, TTYH3, TWSG1, TXNDC15, TXNDC16, TYR, TYRO3, TYRP1, UBAC2, UCHL1, UCN2, UGGT1, UGGT2, UGT1A1, UGT1A10, UGT1A3, UGT1A4, UGT1A5, UGT1A6, UGT1A7, UGT1A8, UGT1A9, UGT2A1, UGT2A2, UGT2A3, UGT2B10, UGT2B11, UGT2B15
UGT2B17, UGT2B28, UGT2B4, UGT2B7, UGT3A1, UGT3A2, UGT8, ULBP1, ULBP2, ULBP3, UMOD, UMODL1, UNC5A, UNC5B, UNC5C, UNC5D, UNC93A, UNC93B1, UPK1A, UPK1B, UPK2, UPK3A, UPK3B, UPK3BL1, UPK3BL2, USH2A, UST, UTS2R, UXS1, VASN, VCAM1, VCAN, VEGFA, VEGFB, VEGFC, VEGFD, VIM, VIPR1, VIPR2, VIT, VLDLR, VN1R1, VN1R2, VN1R3, VN1R4, VN1R5, VNN1, VNN2, VSIG1, VSIG10
VSIG10L, VSIG10L2, VSIG2, VSIR, VSTM1, VSTM2A, VSTM4, VSTM5, VTCN1, VTN, VWA1, VWA2, VWA3A, VWA5B1, VWA7, VWA8, VWCE, VWDE, VWF, WFDC2, WFDC3, WFIKKN1, WFIKKN2, WFS1, WIF1, WLS, WNK1, WNT1, WNT10A, WNT10B, WNT11, WNT16, WNT2, WNT2B, WNT3, WNT3A, WNT4, WNT5A, WNT5B, WNT6, WNT7A, WNT7B, WNT8A, WNT8B, WNT9A, WNT9B, WSCD1, WSCD2, XG, XPNPEP2
XYLT1, XYLT2, YIPF1, YIPF3, ZACN, ZAN, ZG16B, ZNF22-AS1, ZNF410, ZNF462, ZNRF4, ZP1, ZP2, ZP3, ZP4, ZPBP, ZPBP2, ZPLD1